# SCAND2P
Organism: Homo sapiens
Identifier: Q9GZW5
Protein name: Putative SCAN domain-containing protein SCAND2P

Regulation collected from pathway and interaction resources:
- FOXP3 (Forkhead box protein P3) regulates transcription of SCAND2P [HTRIdb; PMID 20554955]

Intercellular roles and location: intracellular